A KEGG ortholog group

[Pathways]
  Cell adhesion molecules (map04514)
  IgSF CAM signaling (map04517)

[Functional classification]
  KEGG Orthology (KO) > Brite Hierarchies > Protein families: metabolism > Protein phosphatases and associated proteins
  KEGG Orthology (KO) > Brite Hierarchies > Protein families: signaling and cellular processes > Cell adhesion molecules
  Enzymes > 3. Hydrolases > 3.1  Acting on ester bonds > 3.1.3  Phosphoric-monoester hydrolases > 3.1.3.48  protein-tyrosine-phosphatase
  Protein phosphatases and associated proteins > Protein tyrosine phosphatases (PTPs) > Class I PTPs (Classical) > Receptor PTPs
  Cell adhesion molecules > Immunoglobulin superfamily > Type II RPTP family

This ortholog is receptor-type tyrosine-protein phosphatase S.
KEGG ortholog K06778
Symbol: PTPRS
EC: 3.1.3.48

[Genes in model organisms]
  Homo sapiens (human): PTPRS
  Mus musculus (house mouse): Ptprs
  Rattus norvegicus (rat): Ptprs
  Danio rerio (zebrafish): ptprsb, ptprsa

[Cross-references]
  GO: 0005001

[References]
  Pulido R et al. The LAR/PTP delta/PTP sigma subfamily of transmembrane protein-tyrosine-phosphatases: multiple human LAR, PTP delta, and PTP sigma isoforms are expressed in a tissue-specific manner and associate with the LAR-interacting protein LIP.1. Proc Natl Acad Sci U S A 92:11686-90 (1995) PMID:8524829
  Stewart K et al. Inactivation of LAR family phosphatase genes Ptprs and Ptprf causes craniofacial malformations resembling Pierre-Robin sequence. Development 140:3413-22 (2013) doi:10.1242/dev.094532
